Reaction: NADH (MNXM10) + octadecanoyl-CoA (MNXM1104352) + H(+) (MNXM1) + O2 (MNXM735438) = (9Z)-octadecenoyl-CoA (MNXM1364155) + NAD(+) (MNXM8) + 2 H2O (WATER)
Mass and charge balanced.
Compounds:
- NADH (MNXM10; chebi:57945), C21H27N7O14P2, charge -2, SMILES NC(=O)C1=CN([C@@H]2O[C@H](COP(=O)([O-])OP(=O)([O-])OC[C@H]3O[C@@H](N4C=NC5=C4N=CN=C5N)[C@H](O)[C@@H]3O)[C@@H](O)[C@H]2O)C=CC1
- octadecanoyl-CoA (MNXM1104352; chebi:57394), C39H66N7O17P3S, charge -4, SMILES CCCCCCCCCCCCCCCCCC(=O)SCCNC(=O)CCNC(=O)[C@H](O)C(C)(C)COP(=O)([O-])OP(=O)([O-])OC[C@H]1O[C@@H](N2C=NC3=C2N=CN=C3N)[C@H](O)[C@@H]1OP(=O)([O-])[O-]
- H(+) (MNXM1; mnx:PROTON), H, charge 1, SMILES [H+]
- O2 (MNXM735438; chebi:15379), O2, charge 0, SMILES O=O
- (9Z)-octadecenoyl-CoA (MNXM1364155; chebi:57387), C39H64N7O17P3S, charge -4, SMILES CCCCCCCC/C=C\CCCCCCCC(=O)SCCNC(=O)CCNC(=O)[C@H](O)C(C)(C)COP(=O)([O-])OP(=O)([O-])OC[C@H]1O[C@@H](N2C=NC3=C2N=CN=C3N)[C@H](O)[C@@H]1OP(=O)([O-])[O-]
- NAD(+) (MNXM8; chebi:57540), C21H26N7O14P2, charge -1, SMILES NC(=O)C1=CC=C[N+]([C@@H]2O[C@H](COP(=O)([O-])OP(=O)([O-])OC[C@H]3O[C@@H](N4C=NC5=C4N=CN=C5N)[C@H](O)[C@@H]3O)[C@@H](O)[C@H]2O)=C1
- H2O (WATER; mnx:WATER), H2O, charge 0, SMILES [H]O[H]

The same reaction in each source database:
- BiGG: 2 H2O H2O + Nicotinamide adenine dinucleotide + Octadecenoyl-CoA (n-C18:1CoA) = H+ + Nicotinamide adenine dinucleotide - reduced + O2 O2 + Stearoyl-CoA (n-C18:0CoA)
- VMH: O2 + h + Nicotinamide adenine dinucleotide - reduced + Stearoyl-CoA (n-C18:0CoA) => 2 Water + Nicotinamide adenine dinucleotide + Octadecenoyl-CoA (n-C18:1CoA)

Names: Stearoyl-CoA desaturase (n-C18:0CoA -> n-C18:1CoA)

Source identifiers: BiGG DESAT18_3, VMH DESAT18_3
MetaNetX MNXR97243
